Gene cluster studied by experiment.
Organism: Bacteroides plebeius
Genome: NZ_DS990126.1, 54056-84377
Loci: BACPLE_RS06865-BACPLE_RS06955
Evidence: sequence homology analysis
PMID: 31275257

Genes in order:

BACPLE_RS06865, 3-3485 (+): CAZyme, CBM67 + GH78
BACPLE_RS06870, 3571-4464 (-): transcription factor, HTH_AraC,HTH_AraC,DBD-SUPERFAMILY + 0036286,DBD-SUPERFAMILY + 0035607
BACPLE_RS06875, 4627-6105 (+): rhamnulokinase
BACPLE_RS06880, 6112-7365 (+): L-rhamnose isomerase
BACPLE_RS06885 (rhaT), 7431-8441 (+): transporter, TC 2.A.7.6.1
BACPLE_RS06890 (rhaD), 8468-9277 (+): rhamnulose-1-phosphate aldolase
BACPLE_RS06895 (fucO), 9310-10464 (+): lactaldehyde reductase
BACPLE_RS06900, 10684-11589 (-): serine acetyltransferase
BACPLE_RS06905 (rnr), 11879-14029 (-): ribonuclease R
BACPLE_RS06910, 14178-15080 (+): transporter, TC 2.A.4.7.2
BACPLE_RS06915, 15085-16095 (+): NAD(P)-dependent oxidoreductase
BACPLE_RS06920, 16092-17066 (+): phosphatase PAP2 family protein
BACPLE_RS06925 (dusB), 17082-18068 (-): tRNA dihydrouridine synthase DusB
BACPLE_RS06930, 18157-19428 (+): U32 family peptidase
BACPLE_RS06935, 19711-21207 (+): DUF3843 family protein
BACPLE_RS06940 (mnmA), 21208-22257 (-): tRNA 2-thiouridine(34) synthase MnmA
BACPLE_RS06945, 22268-25111 (-): CAZyme, GH3
BACPLE_RS06950, 25468-27831 (+): CAZyme, GH115
BACPLE_RS06955, 28183-30288 (+): CAZyme, GH97

Name of this entry: host glycan degradation locus of Bacteroides plebeius (PUL0101).